A mathematical model

Component PLA2
  values: kf1 = 2e-09 per um s, kb1 = 0.5 per s, kf3 = 1.6667e-07 per um s, kb3 = 0.1 per s, kf5 = 2e-08 per um s, kb5 = 0.1 per s, kf7 = 5e-09 per um s, kb7 = 4 per s, kf10 = 0.17 per s, kb10 = 0 per s, kf11 = 1e-05 per um s, kb11 = 0.1 per s, km9 = 25.6417 um, Vmax9 = 20 per s, PIP2_star = 2.5 um, PLA2_cyt = 0.4 um, MAPK = 0.1 um, PLA2_star = 0 um, Ca = 0.1 um, CaPLA2 = 0 um, DAG = 0.01 um, PIP2CaPLA2 = 0 um, PIP2PLA2 = 0 um, DAGCaPLA2 = 0 um, CaPLA2_star = 0 um
  d(PLA2_cyt)/dt = PLA2_star * kf10 - PIP2_star * PLA2_cyt * kf1 + PIP2PLA2 * kb1 - Ca * PLA2_cyt * kf3 + CaPLA2 * kb3 - MAPK * Vmax9 * PLA2_cyt / (km9 + PLA2_cyt)
  d(PIP2PLA2)/dt = PIP2_star * PLA2_cyt * kf1 - PIP2PLA2 * kb1
  d(PIP2_star)/dt = (-PIP2_star) * PLA2_cyt * kf1 + PIP2PLA2 * kb1
  d(PLA2_star)/dt = (-PLA2_star) * kf10 + MAPK * Vmax9 * PLA2_cyt / (km9 + PLA2_cyt) - Ca * PLA2_star * kf11 + CaPLA2_star * kb11
  d(Ca)/dt = (-Ca) * PLA2_star * kf11 + CaPLA2_star * kb11 - Ca * PLA2_cyt * kf3 + CaPLA2 * kb3
  d(CaPLA2_star)/dt = Ca * PLA2_star * kf11 - CaPLA2_star * kb11
  d(CaPLA2)/dt = Ca * PLA2_cyt * kf3 - CaPLA2 * kb3 - DAG * CaPLA2 * kf7 + DAGCaPLA2 * kb7 - PIP2_star * CaPLA2 * kf5 + PIP2CaPLA2 * kb5
  d(DAG)/dt = (-DAG) * CaPLA2 * kf7 + DAGCaPLA2 * kb7
  d(PIP2_star)/dt = (-PIP2_star) * CaPLA2 * kf5 + PIP2CaPLA2 * kb5
  d(PIP2CaPLA2)/dt = PIP2_star * CaPLA2 * kf5 - PIP2CaPLA2 * kb5
  d(DAGCaPLA2)/dt = DAG * CaPLA2 * kf7 - DAGCaPLA2 * kb7
Component AA
  values: kf13 = 0.4 per s, kb13 = 0 per s, km2 = 20 um, km4 = 20 um, km6 = 20 um, km8 = 20 um, km12 = 20 um, Vmax2 = 11.04 per s, Vmax4 = 5.4 per s, Vmax6 = 36 per s, Vmax8 = 60 per s, Vmax12 = 120 per s, AA = 0 um, APC = 30 um
  d(AA)/dt = (-AA) * kf13 + CaPLA2_star * Vmax12 * APC / (km12 + APC) + CaPLA2 * Vmax4 * APC / (km4 + APC) + DAGCaPLA2 * Vmax8 * APC / (km8 + APC) + PIP2CaPLA2 * Vmax6 * APC / (km6 + APC) + PIP2PLA2 * Vmax2 * APC / (km2 + APC)
  d(APC)/dt = AA * kf13 - (CaPLA2_star * Vmax12 * APC / (km12 + APC) + CaPLA2 * Vmax4 * APC / (km4 + APC) + DAGCaPLA2 * Vmax8 * APC / (km8 + APC) + PIP2CaPLA2 * Vmax6 * APC / (km6 + APC) + PIP2PLA2 * Vmax2 * APC / (km2 + APC))

This is Emergent properties of networks of biological signaling pathways (CellML model, repository biosimulations/biosimulations-physiome).

Publication: PMID 9888852

This particular version of the CellML model describes the PLA2 pathway component of the Bhalla-Iyengar model. This model is unsuitable constrained and can not be solved. ValidateCellML verifies this model as valid CellML but detects unit inconsistencies.
ABSTRACT: Many distinct signaling pathways allow the cell to receive, process, and respond to information. Often, components of different pathways interact, resulting in signaling networks. Biochemical signaling networks were constructed with experimentally obtained constants and analyzed by computational methods to understand their role in complex biological processes. These networks exhibit emergent properties such as integration of signals across multiple time scales, generation of distinct outputs depending on input strength and duration, and self-sustaining feedback loops. Feedback can result in bistable behavior with discrete steady-state activities, well-defined input thresholds for transition between states and prolonged signal output, and signal modulation in response to transient stimuli. These properties of signaling networks raise the possibility that information for "learned behavior" of biological systems may be stored within intracellular biochemical reactions that comprise signaling pathways.
The original paper reference is cited below:
Emergent properties of networks of biological signaling pathways. Bhalla US, Iyengar R. Science 1999 Jan 15; 283(5400); 381-7. PubMed ID: 9888852